Pathway: glycolysis
Organism: Xylella fastidiosa (strain 9a5c)

Class: Carbohydrate degradation

Sub-pathway: D-glyceraldehyde 3-phosphate and glycerone phosphate from D-glucose
Step 2 of 4: Glucose-6-phosphate isomerase, gene pgi (XF_0232), UniProt Q9PGR6, EC 5.3.1.9
  alpha-D-glucose 6-phosphate = beta-D-fructose 6-phosphate [RHEA:11816]
  Location: Cytoplasm
  Function: Catalyzes the reversible isomerization of glucose-6-phosphate to fructose-6-phosphate.
  Evidence for the pathway: by sequence model
Step 4 of 4: Probable fructose-bisphosphate aldolase class 1, gene XF_0826, UniProt Q9PF52, EC 4.1.2.13
  beta-D-fructose 1,6-bisphosphate = D-glyceraldehyde 3-phosphate + dihydroxyacetone phosphate [RHEA:14729]

Sub-pathway: D-glyceraldehyde 3-phosphate from glycerone phosphate
Step 1 of 1: Triosephosphate isomerase, gene tpiA (XF_0303), UniProt Q9PGJ7, EC 5.3.1.1
  D-glyceraldehyde 3-phosphate = dihydroxyacetone phosphate [RHEA:18585]
  Location: Cytoplasm
  Function: Involved in the gluconeogenesis. Catalyzes stereospecifically the conversion of dihydroxyacetone phosphate (DHAP) to D-glyceraldehyde-3-phosphate (G3P).
  Evidence for the pathway: by sequence model

Sub-pathway: pyruvate from D-glyceraldehyde 3-phosphate
Step 2 of 5: Phosphoglycerate kinase, gene pgk (XF_0823), UniProt Q9PF55, EC 2.7.2.3
  (2R)-3-phosphoglycerate + ATP = (2R)-3-phospho-glyceroyl phosphate + ADP [RHEA:14801]
  Location: Cytoplasm
  Evidence for the pathway: by sequence model
Step 3 of 5: 2,3-bisphosphoglycerate-dependent phosphoglycerate mutase, gene gpmA (XF_1893), UniProt Q9PC88, EC 5.4.2.11
  (2R)-2-phosphoglycerate = (2R)-3-phosphoglycerate [RHEA:15901]
  Evidence for the pathway: by sequence model
Step 4 of 5: Enolase, gene eno (XF_1291), UniProt Q9PDT8, EC 4.2.1.11
  (2R)-2-phosphoglycerate = phosphoenolpyruvate + H2O [RHEA:10164]
  Cofactors: Mg(2+)
  Location: Cytoplasm. Secreted. Cell surface
  Evidence for the pathway: by sequence model
